Organism: Arabidopsis thaliana
Source: AraCyc PMN 17

Reaction steps:
1. D-galactopyranuronate <=> aldehydo-D-galacturonate (spontaneous)
2. aldehydo-D-galacturonate + NADPH + H+ => L-galactonate + NADP+ (EC 1.1.1.365)
   no enzyme is linked to this step in the database
3. L-galactonate + H+ <=> L-galactono-1,4-lactone + H2O (EC 3.1.1)
   no enzyme is linked to this step in the database
4. 2 oxidized c-type cytochrome + L-galactono-1,4-lactone => L-ascorbate + 2 reduced c-type cytochrome + 3 H+ (EC 1.3.2.3)
   enzyme: L-galactono-1,4-lactone dehydrogenase, encoded by AT3G47930

Genes (1): GLDH

This is the pathway L-ascorbate biosynthesis VII (plants, D-galacturonate pathway)

Identifier: PWY-8143
Pathway class: Ascorbate Biosynthesis
References: PMID 18460785, 9620799, 12954627, 14976233, 14466265, 13363799, 10517845, 12524550, 20691085, 21984649

Summary:
General Background L-ascorbate (ascorbic acid, vitamin C) is a reducing agent and antioxidant biosynthesized by plants, eukaryotic algae, some bacteria and many, but not all vertebrates.L-ascorbate is an essential vitamin in the diet of humans, non-human primates and certain other vertebrates that cannot biosynthesize it. These species rely on mechanisms for efficient uptake and recycling of this vitamin (see pathway ascorbate recycling (cytosolic)). A deficiency of vitamin C leads to the disorder scurvy. L-ascorbate is used in the pharmaceutical industry for the production of vitamin supplements, cosmetics and therapeutic preparations. It is also used in the food, beverage and animal feed industries. Reviewed in [PMID 16516325, 17222174]. In photosynthesizing plants and eukaryotic algae L-ascorbate has roles in metabolism, electron transport, the cell cycle and responses to pathogens and abiotic stress. When coupled with its redox system, the ascorbate/glutathione cycle, L-ascorbate can effectively regulate cellular hydrogen peroxide levels (see pathway ascorbate glutathione cycle) [PMID 18460785]. Interestingly, Cyanobacteria do not possess any of the known enzymes for ascorbate biosynthesis, and minimize photo-oxidative stress using alternative mechanisms, such as peroxiredoxins, catalases and glutathione peroxidases, suggesting that the use of ascorbate evolved after the endosymbiotic acquisition of a cyanobacterial ancestor by a non-photosynthetic eukaryote [PMID 23109712, 25768426]. Ascorbate Biosynthesis in Plants Four different pathways for the biosynthesis of L-ascorbate have been described in plants. • The first plant pathway was suggested in 1998 by Wheeler et al [PMID 9620799]. The pathway starts from GDP-α-D-mannose and proceeds via the key intermediates L-galactopyranose and L-galactono-1,4-lactone (see L-ascorbate biosynthesis I (plants, L-galactose pathway)). • A second pathway, known as the L-gulose pathway, also starts with GDP-α-D-mannose. However, that pathway proceeds via the key intermediates L-gulopyranose and L-gulono-1,4-lactone [PMID 12954627] (see L-ascorbate biosynthesis II (plants, L-gulose pathway)). • A third pathway was described from Fragaria x ananassa (strawberry). In that pathway L-ascorbate is formed from L-galactono-1,4-lactone, as in the first pathway. However, the pathway starts from D-galacturonate, and proceeds via L-galactonate [PMID 13363799, 12524550]. Tracer and feeding studies have also shown conversion of 6-O-methyl-β-D-galacturonate to L-ascorbate. (see L-ascorbate biosynthesis VII (plants, D-galacturonate pathway)). • A fourth pathway suggested that myo-inositol can also be channeled towards the production of L-ascorbate via EC 1.13.99.1, based on the effect of overexpressing the MIOX4 gene. According to that proposal, D-glucuronate is reduced to L-gulonate, which is converted to L-ascorbate via L-gulono-1,4-lactone [PMID 14976233] (see L-ascorbate biosynthesis VI (plants, myo-inositol pathway)). About This Pathway Back in 1953 Isherwood et al described conversion of 6-O-methyl-β-D-galacturonate to L-ascorbate in Arabidopsis thaliana [PMID 13036892, 13126085]. Radiotracer [PMID 14466265] and biochemical evidence [PMID 13363799] suggested the enzymatic reduction of derivatives of D-galacturonate to L-galactonate by plant extracts. A 1999 study that looked at the biosynthesis of L-ascorbate in Arabidopsis thaliana by incubation with a range of potential biosynthetic precursors, analogs, and inhibitors confirmed that administration of 6-O-methyl-β-D-galacturonate to cultured cells substantially increases their L-ascorbate content [PMID 10517845]. Additional evidence for the existence of this pathway came with the demonstration that overexpression of EC 1.1.1.365, from Fragaria x ananassa (strawberry) in Arabidopsis thaliana plants results in increased levels of L-ascorbate [PMID 12524550]. This pathway utilizes sugars provided by the breakdown of cell walls to form L-ascorbate. The degradation of pectin releases 6-O-methyl-β-D-galacturonate, which is converted into D-galacturonate by methyl esterase. This is supported by the observation that the high L-ascorbate content found in tomato introgression lines IL124 compared with the parental M82 seems to be due to a higher expression of a pectinesterase and two polygalacturonases [PMID 20691085]. This pathway seems to be active mainly during fruit ripening in some species. In tomato, L-ascorbate synthesis in immature green fruit is enhanced only by the supply of L-galactose, whereas in red ripened fruits by feeding with either L-galactose and D-galacturonate [PMID 21984649].
